# SV2A
Organism: Homo sapiens
Identifier: Q7L0J3
Protein name: Synaptic vesicle glycoprotein 2A

Regulation collected from pathway and interaction resources:
1. LAMA5 (Laminin subunit alpha-5) activates SV2A [CellChatDB, HPRD, Wang; PMID 10617638]
2. TTBK2 (Tau-tubulin kinase 2) acts on SV2A [PhosphoSite, iPTMnet; PMID 25673844]
3. Signalling regulators without a cited paper, each activates SV2A: LAMA1, LAMA2, LAMA3, LAMA4, LAMB1, LAMB2, LAMB3, LAMC1, LAMC2, LAMC3 [CellChatDB, Wang]; LAMB4 [Wang]
4. FOXP3 (Forkhead box protein P3) regulates transcription of SV2A [HTRIdb; PMID 20554955]
5. hsa-miR-218 targets the mRNA of SV2A [miRTarBase; PMID 32839459]
6. Phosphorylation at Ser42 by TTBK2 [PhosphoSite]
7. Phosphorylation at Ser45 by TTBK2 [PhosphoSite]
8. Phosphorylation at Ser47 by TTBK2 [PhosphoSite]
9. Phosphorylation at Ser80 by TTBK2 [PhosphoSite]
10. Phosphorylation at Ser81 by TTBK2 [PhosphoSite]
11. Phosphorylation at Thr84 by TTBK2 [PhosphoSite]

Intercellular roles and location: cell surface, extracellular, intracellular, plasma membrane transmembrane, transmembrane, transporter
SIGNOR pathways: Neurotransmitters release